UPF1: pathway-derived functional interactions
Reactome functional interaction network. Organism: Homo sapiens.

UPF1 acts on [activation, same complex, shared input] EIF4G1, NCBP1, NCBP2, PABPC1, SMG5, SMG6, SMG7.
UPF1 is functionally linked, without direction, to [same complex, shared input] CASC3, EIF4A3, ETF1, FAU, GSPT1, GSPT2, MAGOH, MAGOHB, PPP2CA, PPP2R1A, PPP2R2A, RBM8A, RNPS1, RPL10, RPL10A, RPL11, RPL12, RPL13, RPL13A, RPL14, RPL15, RPL17, RPL18, RPL18A, RPL19, RPL21, RPL22, RPL23, RPL23A, RPL24, RPL26, RPL27, RPL27A, RPL28, RPL29, RPL3, RPL30, RPL31, RPL32, RPL34, RPL35, RPL35A, RPL36, RPL36A, RPL37, RPL37A, RPL38, RPL39, RPL4, RPL41, RPL5, RPL6, RPL7, RPL7A, RPL8, RPL9, RPLP0, RPLP1, RPLP2, RPS10, RPS11, RPS12, RPS13, RPS14, RPS15, RPS15A, RPS16, RPS17, RPS18, RPS19, RPS2, RPS20, RPS21, RPS23, RPS24, RPS25, RPS26, RPS27, RPS27A, RPS28, RPS29, RPS3, RPS3A, RPS4X, RPS4Y1, RPS5, RPS6, RPS7, RPS8, RPS9, RPSA, SMG1, SMG8, SMG9, UBA52, UPF2, UPF3A, UPF3B.
UPF1 is functionally linked, without direction, to [shared input] DCP1A, PNRC2.